Organism: Escherichia coli O6:K15:H31 (strain 536 / UPEC)

Sub-pathway: D-glyceraldehyde 3-phosphate and glycerone phosphate from D-tagatose 6-phosphate
Step 2 of 2: D-tagatose-1,6-bisphosphate aldolase subunit GatY, gene gatY (ECP_2134), UniProt Q0TFZ6, EC 4.1.2.40
  D-tagatofuranose 1,6-bisphosphate = D-glyceraldehyde 3-phosphate + dihydroxyacetone phosphate [RHEA:22948]
  Cofactors: Zn(2+)
  Function: Catalytic subunit of the tagatose-1,6-bisphosphate aldolase GatYZ, which catalyzes the reversible aldol condensation of dihydroxyacetone phosphate (DHAP or glycerone-phosphate) with glyceraldehyde 3-phosphate (G3P) to produce tagatose 1,6-bisphosphate (TBP). Requires GatZ subunit for full activity and stability. Is involved in the catabolism of galactitol.
  Evidence for the pathway: by sequence model
Step 2 of 2: D-tagatose-1,6-bisphosphate aldolase subunit GatZ, gene gatZ (ECP_2133), UniProt Q0TFZ7
  Function: Component of the tagatose-1,6-bisphosphate aldolase GatYZ that is required for full activity and stability of the Y subunit. Could have a chaperone-like function for the proper and stable folding of GatY. When expressed alone, GatZ does not show any aldolase activity. Is involved in the catabolism of galactitol.
  Evidence for the pathway: by sequence model
Step 2 of 2: D-tagatose-1,6-bisphosphate aldolase subunit KbaY, gene kbaY (ECP_3229), UniProt Q0TCW8, EC 4.1.2.40
  D-tagatofuranose 1,6-bisphosphate = D-glyceraldehyde 3-phosphate + dihydroxyacetone phosphate [RHEA:22948]
  Cofactors: Zn(2+)
  Function: Catalytic subunit of the tagatose-1,6-bisphosphate aldolase KbaYZ, which catalyzes the reversible aldol condensation of dihydroxyacetone phosphate (DHAP or glycerone-phosphate) with glyceraldehyde 3-phosphate (G3P) to produce tagatose 1,6-bisphosphate (TBP). Requires KbaZ subunit for full activity and stability.
  Evidence for the pathway: by sequence model
Step 2 of 2: D-tagatose-1,6-bisphosphate aldolase subunit KbaZ, gene kbaZ (ECP_3222), UniProt Q0TCX5
  Function: Component of the tagatose-1,6-bisphosphate aldolase KbaYZ that is required for full activity and stability of the Y subunit. Could have a chaperone-like function for the proper and stable folding of KbaY. When expressed alone, KbaZ does not show any aldolase activity.
  Evidence for the pathway: by sequence model

Pathway: D-tagatose 6-phosphate degradation (carbohydrate metabolism) in Escherichia coli O6:K15:H31 (strain 536 / UPEC).
